Escherichia EspG to RAB1 signaling pathway
KEGG network element N01292, Homo sapiens
Type: Pathogen

[Definition]
(EspG,EspG2) -| RAB1

[Steps]
(1) (EspG,EspG2) (espG, espG2) inhibits RAB1 (RAB1A, RAB1B).

[Perturbants]
  K12785 (EspG)  espG; LEE-encoded effector EspG
  K12809 (EspG2)  espG2; T3SS secreted effector EspG-like protein

[Genes]
  RAB1A; RAB1A, member RAS oncogene family (GeneID 5861)
  RAB1B; RAB1B, member RAS oncogene family (GeneID 81876)

[Network maps]
  Pathogenic Escherichia coli (nt06180)

[Pathways]
  Pathogenic Escherichia coli infection (hsa05130)

[Diseases]
  Enterohemorrhagic Escherichia coli (EHEC) infection (H00277)
  Enteropathogenic Escherichia coli (EPEC) infection (H00278)

[References]
  Dong N et al. Structurally distinct bacterial TBC-like GAPs link Arf GTPase to Rab1 inactivation to counteract host defenses. Cell 150:1029-41 (2012) doi:10.1016/j.cell.2012.06.050
  Reddick LE and Alto NM. Bacteria fighting back: how pathogens target and subvert the host innate immune system. Mol Cell 54:321-8 (2014) doi:10.1016/j.molcel.2014.03.010
